# MalR regulon

Organism: Leuconostoc mesenteroides subsp. mesenteroides ATCC 8293
Source: RegPrecise 3
Regulator type: Transcription factor
Regulation mode: repressor
Size: 7 genes in 2 operons
Method: comparative genomics reconstruction; positions are relative to the first gene's start codon

Regulated operons:
- malT-mapA-pgmB. Site: CAATGTAAACGGTTACAAAA at -43 (score 5.5). Genes: malT (LEUM_0893): Predicted maltose/maltodextrin permease; mapA (LEUM_0894): Maltose phosphorylase (EC 2.4.1.8) / Trehalose phosphorylase (EC 2.4.1.64); pgmB (LEUM_0895): Beta-phosphoglucomutase (EC 5.4.2.6).
- malT-mapA-galM-pgmB. Site: TTGTGCAAACGCTTCCATTA at -186 (score 6.1). Genes: malT (LEUM_0994): Predicted maltose/maltodextrin permease; mapA (LEUM_0995): Maltose phosphorylase (EC 2.4.1.8) / Trehalose phosphorylase (EC 2.4.1.64); galM (LEUM_0996): Aldose 1-epimerase; pgmB (LEUM_0997): Beta-phosphoglucomutase (EC 5.4.2.6).

Biological process: Maltose utilization; Maltodextrin utilization
Effector: Maltose
Regulator family: LacI
Regulator locus tag: LEUM_0891
Regulog: MalR - Lactobacillaceae
